MNXR191577: reaction in the MetaNetX namespace

Reaction: (S)-3-hydroxybutanoate (MNXM1104966) + H(+) (MNXM1) + CoA (MNXM727276) = (3S)-3-hydroxybutanoyl-CoA (MNXM1105912) + H2O (WATER)
Mass and charge balanced.
Compounds:
- (S)-3-hydroxybutanoate (MNXM1104966; chebi:11047), C4H7O3, charge -1, SMILES C[C@H](O)CC(=O)[O-]
- H(+) (MNXM1; mnx:PROTON), H, charge 1, SMILES [H+]
- CoA (MNXM727276; chebi:57287), C21H32N7O16P3S, charge -4, SMILES CC(C)(COP(=O)([O-])OP(=O)([O-])OC[C@H]1O[C@@H](N2C=NC3=C2N=CN=C3N)[C@H](O)[C@@H]1OP(=O)([O-])[O-])[C@@H](O)C(=O)NCCC(=O)NCCS
- (3S)-3-hydroxybutanoyl-CoA (MNXM1105912; chebi:57316), C25H38N7O18P3S, charge -4, SMILES C[C@H](O)CC(=O)SCCNC(=O)CCNC(=O)[C@H](O)C(C)(C)COP(=O)([O-])OP(=O)([O-])OC[C@H]1O[C@@H](N2C=NC3=C2N=CN=C3N)[C@H](O)[C@@H]1OP(=O)([O-])[O-]
- H2O (WATER; mnx:WATER), H2O, charge 0, SMILES [H]O[H]
EC numbers: 3.1.2

The same reaction in each source database:
- MetaCyc RXN-14251: (S)-3-hydroxybutanoyl-CoA + H2O => (S)-3-hydroxybutanoate + coenzyme A + H+
- Rhea 65208: (3S)-3-hydroxybutanoyl-CoA + H2O = (S)-3-hydroxybutanoate + CoA + H(+)
- ModelSEED rxn46831: H2O + (S)-3-Hydroxybutyryl-CoA = CoA + H+ + (S)-3-Hydroxybutanoate
